Monoterpenoid biosynthesis

ModelSEED model template for Gram-negative bacteria, version 7. Each reaction is followed by the functional roles that bring it into a model.

H2O + Geranyldiphosphate => PPi + H+ + Fenchyl alcohol (rxn01467; conditional)
H2O + Geranyldiphosphate => PPi + H+ + Sabinene hydrate (rxn01468; conditional)
(+)-Bornyl-diphosphate <=> Geranyldiphosphate (rxn01469; conditional)
Geranyldiphosphate => PPi + H+ + Myrcene (rxn01471; conditional)
Geranyldiphosphate => PPi + H+ + Limonene (rxn01473; conditional)
NADPH + O2 + H+ + Limonene => H2O + NADP + (-)-trans-Carveol (rxn01786; conditional)
NADP + (-)-trans-Carveol <=> NADPH + H+ + Carvol (rxn02234; conditional)
NAD + (+)-trans-Carveol <=> NADH + H+ + Carvol (rxn04134; conditional)
NADP + L-Menthol <=> NADPH + H+ + l-Menthone (rxn01566; conditional)
NADPH + O2 + H+ + l-Menthone => H2O + NADP + Mentholactone (rxn13988; conditional)
NADP + (+)-Neomenthol <=> NADPH + H+ + l-Menthone (rxn01850; conditional)
NAD + 6-endo-Hydroxycineole <=> NADH + H+ + 6-Oxocineole (rxn02147; conditional)
NADPH + O2 + H+ + 6-Oxocineole => H2O + NADP + 1,6,6-Trimethyl-2,7-dioxabicyclo[3.2.2]nonan-3-one (rxn02148; conditional)
1,6,6-Trimethyl-2,7-dioxabicyclo[3.2.2]nonan-3-one <=> 4,5-Dihydro-5,5-dimethyl-4-(3-oxobutyl)furan-2(3H)-one (rxn11611; gapfilling)
NADPH + O2 + H+ + Deoxyloganin => H2O + NADP + Loganin (rxn02537; conditional)
NADPH + O2 + H+ + Loganin => 2 H2O + NADP + Secologanin (rxn02536; conditional)
Geranyldiphosphate => PPi + H+ + alpha-Pinene (rxn04018; conditional)
Geranyldiphosphate => PPi + H+ + beta-Pinene (rxn04019; conditional)
NADPH + O2 + H+ + 7-Deoxyloganate => H2O + NADP + Loganate (rxn04065; conditional)
S-Adenosyl-L-methionine + Loganate <=> S-Adenosyl-homocysteine + Loganin (rxn02535; conditional)
Geranyldiphosphate => PPi + H+ + (+)-Limonene (rxn04136; conditional)
NADPH + O2 + H+ + (+)-Limonene => H2O + NADP + (+)-trans-Carveol (rxn04135; conditional)
(L)-alpha-Terpineol <=> 1,8-Cineol (rxn04284; conditional)
H2O + Geranyldiphosphate => PPi + H+ + (+)-Linalool (rxn07447; conditional)
H2O + Geranyldiphosphate => PPi + H+ + Linalool (rxn07448; conditional)
H2O + Geranyldiphosphate => PPi + H+ + Geraniol (rxn12058; conditional)
2 NADP + 8-Hydroxygeraniol <=> 2 NADPH + 2 H+ + 8-Oxogeranial (rxn14222; gapfilling)
Geranyldiphosphate => PPi + H+ + Camphene (rxn14337; conditional)
NADPH + O2 + H+ + Limonene => H2O + NADP + (-)-trans-Isopiperitenol (rxn01787; conditional)
NAD + (-)-trans-Isopiperitenol <=> NADH + H+ + Isopiperitenone (rxn02336; conditional)
NADPH + H+ + Isopiperitenone <=> NADP + (+)-cis-Isopulegone (rxn14271; conditional)
(+)-cis-Isopulegone <=> Pulegone (rxn04280; gapfilling)
NADPH + O2 + H+ + Pulegone => 2 H2O + NADP + (+)-Menthofuran (rxn14129; conditional)
NADPH + O2 + H+ + Limonene => H2O + NADP + Perillyl alcohol (rxn01788; conditional)
NADPH + O2 + H+ + Loganate => 2 H2O + NADP + Secologanate (rxn04066; conditional)
S-Adenosyl-L-methionine + Secologanate <=> S-Adenosyl-homocysteine + Secologanin (rxn04067; conditional)
Loganate <=> H2O + 10-Deoxygeniposidic acid (rxn04127; gapfilling)